Organism: Streptococcus suis 05ZYH33
Source: RegPrecise 3
Regulator type: Transcription factor
Regulation mode: repressor
Size: 9 genes in 2 operons
Method: comparative genomics reconstruction; positions are relative to the first gene's start codon

Regulated operons:
- nrdD-SDEG_2077-SSU05_2116-SAG2083-nrdG. Site: ACACAAGATATTGATT at -56 (score 5.6). Genes: nrdD (SSU05_2118): Ribonucleotide reductase of class III (anaerobic), large subunit (EC 1.17.4.2); SDEG_2077 (SSU05_2117): Conserved hypothetical protein; SSU05_2116: Predicted esterase; SAG2083 (SSU05_2115): Predicted acetyltransferase (EC 2.3.1.-); nrdG (SSU05_2114): Ribonucleotide reductase of class III (anaerobic), activating protein (EC 1.97.1.4).
- ndrH-nrdE-SSU05_1208-nrdF. Site: GTACAATATATGGTGT at -154 (score 4.7). Genes: ndrH (SSU05_1206): Glutaredoxin-like protein NrdH; nrdE (SSU05_1207): Ribonucleotide reductase of class Ib (aerobic), alpha subunit (EC 1.17.4.1); SSU05_1208: Hypothetical protein; nrdF (SSU05_1209): Ribonucleotide reductase of class Ib (aerobic), beta subunit (EC 1.17.4.1).

Regulon: NrdR regulon
Biological process: Deoxyribonucleotide biosynthesis
Effector: Deoxyribonucleotides
Regulator family: NrdR
Regulator locus tag: SSU05_1730
Regulog: NrdR - Streptococcaceae
